Pathway figure: Intracellular innate immune response to avian influenza
Paper: Differential gene expression reveals host factors for viral shedding variation in mallards (Anas platyrhynchos) infected with low-pathogenic avian influenza virus. Amanda C. Dolinski, et al. J Gen Virol. ;103(3):10.1099/jgv.0.001724. PMC10519146, F10
Text mining of the figure suggests these Homo sapiens genes: IRF3, IRF7, TRAF6, IFIT5, MAVS, TLR7, MYD88, IFNG, TLR3, TRAF3, TBK1, OASL, IFITM2, RSAD2

Caption: Antiviral interferon stimulated genes (ISGs, purple) are produced through a cascade of intracellular signaling processes (signaling molecules are in red) known as the interferon pathway. Pattern recognition receptors (dark blue) and toll-like receptors (TLRs) stimulate adaptor molecules (green) for the production of transcription factors (orange). Transcription factors relocate to the nucleus to trigger the production of interferons (IFN, light blue). Interferons transport outside the nucleus to initiate the JAK-STAT signaling pathway responsible for the production of the ISGF3 complex, which relocates to the nucleus to stimulate the production of ISGs. ISGs have various antiviral effects targeting viral replication or directly acting on the interferon pathway. Created with BioRender.com.
